Curated chemical-gene interactions, Comparative Toxicogenomics Database
Organism: Bactrocera oleae

The compound results in decreased activity of protein:
- ACHE (PMID 12144698)

Interactions in context:
- ACHE protein mutant form results in decreased susceptibility to the compound (PMID 12144698)

Compound: dimethoxon (MeSH C002302)
